Reaction: S-Adenosyl-L-methionine + Genistein <-> S-Adenosyl-L-homocysteine + Prunetin (SABIO-RK)
Pathways: Isoflavonoid biosynthesis
KEGG Reaction: R06794
MetaNetX Reaction: MNXR110539
MetaCyc Reaction: RXN-3642

Dianthus caryophyllus: kaempferol 4'-O-methyltransferase (EC 2.1.1.155). Source: Purification and properties of a new S-adenosyl-L-methionine:flavonoid 4`-O-methyltransferase from carnation (Dianthus caryophyllus L.) (PMID 12899699).
  - S-Adenosyl-L-methionine + Genistein => Prunetin + S-Adenosyl-L-homocysteine; rate law Competitive product inhibition; pH 7, 25 °C; Ki(S-Adenosyl-L-homocysteine) 1.2e-05 ± 1e-06 M, Vmax 6.333e-05 ± 1.667e-06 mol s^-1 g^-1, Km(Genistein) 7.35e-05 ± 1.03e-06 M, concentration(S-Adenosyl-L-homocysteine) 0 to 5e-05 M, concentration(S-Adenosyl-L-methionine) 0.0001 to 0.0003 M, concentration(Genistein) 0 to 0.0001 M, concentration(unknown compound) 2e-06 M